SEMA4G (sema domain, immunoglobulin domain (Ig), transmembrane domain (TM) and short cytoplasmic domain, (semaphorin) 4G)
Signalling relations curated in SPIKE. Organism: Homo sapiens.

Interacts with: TRIP13 (IP) [PMID 16189514]